thiamin salvage IV

Organism: Saccharomyces cerevisiae S288C
Source: YeastCyc 27.5

Reactions in order:
1. H2O + thiamine => H+ + 5-(2-hydroxyethyl)-4-methylthiazole + 4-amino-2-methyl-5-pyrimidinemethanol (EC 3.5.99.2; THIAMINASE-RXN)
   enzyme: thiaminase II, encoded by THI20 (YOL055C); inhibited by 4-amino-2-methyl-5-pyrimidinemethanol; evidence: experimental, PMID 15967475, 18028398, 21904031
2. ATP + 5-(2-hydroxyethyl)-4-methylthiazole => H+ + ADP + 4-methyl-5-(2-phosphooxyethyl)thiazole (EC 2.7.1.50; THIAZOLSYN3-RXN)
   enzyme: hydroxyethylthiazole kinase, encoded by THI6 (YPL214C); inhibited by 2-amino-4-methyl-5-hydroxyethylthiazole (competitive), p-chloromercuribenzoate; Km 5-(2-hydroxyethyl)-4-methylthiazole 5.7 µM, ATP 790 µM; evidence: experimental, PMID 8394314, 7982968
3. 4-methyl-5-(2-phosphooxyethyl)thiazole + 4-amino-2-methyl-5-(diphosphomethyl)pyrimidine + H+ => thiamine phosphate + diphosphate (EC 2.5.1.3; THI-P-SYN-RXN)
   enzyme: TMP diphosphorylase, encoded by THI6 (YPL214C); inhibited by p-chloromercuribenzoate; evidence: experimental, PMID 8394314, 7982968
4. thiamine phosphate + H2O => thiamine + phosphate (EC 3.1.3.100; RXNQT-4191)
   enzyme: Digs Into Agar, encoded by DIA3 (YDL024C)
   enzyme: acid phosphatase, encoded by PHO12 (YHR215W), PHO5 (YBR093C), PHO3 (YBR092C)
5. thiamine + ATP => H+ + thiamine diphosphate + AMP (EC 2.7.6.2; THIAMIN-PYROPHOSPHOKINASE-RXN)
   enzyme: thiamine pyrophosphokinase, encoded by THI80 (YOR143C); evidence: experimental, PMID 8394343
6. ATP + 4-amino-2-methyl-5-pyrimidinemethanol => H+ + ADP + 4-amino-2-methyl-5-(phosphooxymethyl)pyrimidine (EC 2.7.1.49; OHMETPYRKIN-RXN)
   enzyme: HMP kinase, encoded by THI20 (YOL055C); evidence: experimental, PMID 15967475, 18028398, 21904031
   enzyme: hydroxymethylpyrimidine (HMP) kinase, encoded by THI21 (YPL258C); evidence: experimental, PMID 10383756, 15614489
   follows step 1
7. 4-amino-2-methyl-5-(phosphooxymethyl)pyrimidine + ATP => 4-amino-2-methyl-5-(diphosphomethyl)pyrimidine + ADP (EC 2.7.4.7; PYRIMSYN3-RXN)
   enzyme: HMP-P kinase, encoded by THI20 (YOL055C); evidence: experimental, PMID 15967475, 21904031, 18028398
   enzyme: putative phosphomethylpyrimidine kinase, encoded by THI22 (YPR121W)
   enzyme: hydroxymethylpyrimidine phosphate (HMP-P) kinase, encoded by THI21 (YPL258C); evidence: experimental, PMID 10383756, 15614489

Genes (10): THI20, THI6, DIA3, PHO12, PHO5, PHO3, THI80, THI21, THI22, PHO11

Identifier: PWY-7356
Pathway class: Thiamine Diphosphate Salvage
Linked pathways: 4-amino-2-methyl-5-(phosphooxymethyl)pyrimidine -> 4-amino-2-methyl-5-diphosphomethylpyrimidine biosynthesis II; 4-amino-2-methyl-5-pyrimidinemethanol -> base-degraded thiamin salvage -> hydroxymethylpyrimidine salvage; 5-(2-hydroxyethyl)-4-methylthiazole -> 4-methyl-5(β-hydroxyethyl)thiazole salvage
Evidence: experimental
References: PMID 15709744, 17618314, 17637774, 3305065, 15967475, 18028398, 21904031, 3027234, 2407290, 4591128

Summary:
Thiaminase II activity has been observed in bacteria [PMID 15709744] and fungi, more specifically in cell free extracts of Saccharomyces cerevisiae [PMID 3305065] but its physiological role remained unresolved for a long time. In bacteria a thiamin salvage pathway has been reported in which the key enzyme thiaminase II (TenA) catalyzed the hydrolysis of thiamine and thiamine analogs to form 4-amino-2-methyl-5-pyrimidinemethanol. The latter represents a precursor for the de novo biosynthesis of thiamine and its phosphorylated derivatives (see base-degraded thiamin salvage) [PMID 17618314, 17637774].

Saccharomyces cerevisiae employs an enzyme, i.e. THI20p which is characterized by unique properties, namely the display of both thiamine biosynthetic and degradation activities in one fusion protein. THI20 encodes a trifunctional protein which exhibits HMP kinase (EC 2.7.1.49) and HMP-P kinase (EC 2.7.4.7) from a dimeric structure of the N-terminal domain and thiaminase II activity (EC 3.5.99.2) from a dimeric structure of the C-terminal domain linked together through a loop and a short helix [PMID 15967475, 21904031]. Utilizing various mutant strains of yeast devoid of one or more activities of the trifunctional enzyme it could be shown that the thiaminase II activity was not required for the de novo biosynthesis of thiamine but was rather involved in the salvage of thiamine [PMID 18028398]. The thiamine degrading capacity of thiaminase II had been demonstrated in yeast [PMID 15967475] (this pathway) but THI20p was also able to hydrolyze thiamine analogs such as aminomethylpyrimidine (see base-degraded thiamin salvage) or oxythiamine and pyrithiamine (see thiamin formation from pyrithiamine and oxythiamine [PMID 18028398]. 

It is known that yeast can take up both 4-amino-2-methyl-5-pyrimidinemethanol and 5-(2-hydroxyethyl)-4-methylthiazole from its environment [PMID 4591128, 3027234, 2407290] indicating that the trifunctional HMP/HMP-P kinase and thiaminase II can handle bot endogenous and exogenous degradation products of thiamine. Thiaminase II had been demonstrated to significantly increase activity after the addition of ATP. This finding and the observation that 4-amino-2-methyl-5-pyrimidinemethanol, the direct product of the thiaminase II catalysis, is a strong inhibitor of that reaction implies the immediate phosphorylation by the HMP/HMP-P kinase activities of the same enzyme and strongly indicates that the physiological role of THI20 lies in the salvage pathway(s) of thiamine [PMID 18028398].
